Pathway figure: Exploiting the tumor landscape to counteract resistance mechanisms and maximize therapeutic efficacy of oHSV(A) Glioma oncogenic pathways limit oHSV efficacy and are circumvented with combination treatments
Paper: Oncolytic HSV and cancer drug interactions: Current clinical status and future directions. Karina Vázquez-Arreguín, et al. Mol Ther. 2025 Oct 01;33(10). PMC12848247, F3
Candidate Homo sapiens genes, from OCR of the figure and alias matching: PTEN, EGF, EGFR, PDK1, IFNG, MMP9, CTLA4, CD80, APC

Caption: Exploiting the tumor landscape to counteract resistance mechanisms and maximize therapeutic efficacy of oHSV(A) Glioma oncogenic pathways limit oHSV efficacy and are circumvented with combination treatments. Commonly upregulated in glioma, downstream signaling of different growth factor receptors converge in the PI3K/AKT signaling pathway. The PI3K/AKT pathway leads to mTOR activation and protein translation. Endothelial growth factor (EGF) signaling also contributes to glioma progression via the MAPK/ERK signaling pathway. Both an EGF receptor (EGFR) inhibitor (panitumumab) and MEK inhibitors (trametinib, dabrafenib, regorafenib) have been combined with oHSV. Axitinib also inhibits c-Kit, platelet-derived growth factor receptor, and EGFR downstream signaling. Despite oHSV utilizing cellular microtubules for nuclear transport of viral capsids, the use of the microtubule stabilizer paclitaxel synergizes with oHSV for tumor cell killing. (B) Strategies to counteract ECM barriers to oHSV treatment in tumors include oHSVs armed with angiogenesis inhibitors including IL-12, ECM proteases such as MMPs, and combination with agents such as BVZ. (C) oHSV has been used in combination with CAR-T cells in pre-clinical studies following three strategies: (1) infection of the tumor with oHSV followed by CAR-T cell delivery, (2) arming of an oHSV with a CAR antigen for membrane expression, and (3) loading of the CAR-T cells with oHSV for delivery into the tumor
